Organism: Homo sapiens
Source: DisGeNet, disease

Members (6):
CRP, MBL2, PEPD, POMC, SAMD9, TNF

Category: Infection